MNXR146571: Gamma-tocopherol methyltransferase

Reaction: S-adenosyl-L-homocysteine + (+)-alpha-tocopherol = S-adenosyl-L-methionine + Gamma-Tocopherol
Not balanced or not checked.
EC numbers: 2.1.1.95 (tocopherol C-methyltransferase)

The same reaction in each source database:
- BiGG TMTG (Gamma-tocopherol methyltransferase): S-Adenosyl-L-homocysteine + Alpha-Tocopherol + H+ = S-Adenosyl-L-methionine + Gamma-Tocopherol
- BiGG TOCOPHOM1 (Tocopherol O-methyltransferase): S-Adenosyl-L-homocysteine + H+ + Alpha-Tocopherol = S-Adenosyl-L-methionine + Gamma-Tocopherol
